Regulator: TRIM52 (tripartite motif containing 52)
Species: Homo sapiens
Database: CollecTRI2
Regulator class: transcription cofactor
Content: signed links from curated resources and from text mining of abstracts (ExTRI2); counts in brackets are statements of an increase or a decrease

Activated targets (8):
- MMP2 (matrix metallopeptidase 2): ExTRI2; PMID 29898761
- CXCL8 (C-X-C motif chemokine ligand 8): ExTRI2 (2 up, 0 down); PMID 30185771, 32735017
- BCL2 (BCL2 apoptosis regulator): ExTRI2; PMID 30185771
- STAT3 (signal transducer and activator of transcription 3): ExTRI2 (2 up, 0 down); PMID 30918473
- IL6 (interleukin 6): ExTRI2 (2 up, 0 down); PMID 28073078, 32735017
- TNF (tumor necrosis factor): ExTRI2 (3 up, 0 down); PMID 30185771, 28073078, 32735017
- MMP9 (matrix metallopeptidase 9): ExTRI2; PMID 30185771
- CTNNB1 (catenin beta 1): ExTRI2; PMID 31002351

Repressed targets (5):
- CASP3 (caspase 3): ExTRI2 (1 up, 1 down); PMID 30185771, 32735017
- CDKN1A (cyclin dependent kinase inhibitor 1A): ExTRI2; PMID 29898761
- IL10 (interleukin 10): ExTRI2; PMID 32735017
- PPM1A (protein phosphatase, Mg2+/Mn2+ dependent 1A): ExTRI2; PMID 29898761, 31329338
- PTPN11 (protein tyrosine phosphatase non-receptor type 11): ExTRI2; PMID 30918473
